Pathway figure: Activation of p53 on Akt/PI3 kinase may be critical downstream of PGP9.5, which affects tumorigenesis
Paper: The role of PGP9.5 as a tumor suppressor gene in human cancer. Yutaka Tokumaru, et al. Int J Cancer. ;123(4):753-759. PMC3069849, F4

Caption: Activation of p53 on Akt/PI3 kinase may be critical downstream of PGP9.5, which affects tumorigenesis. Our hypothesis is based on the notion that p53 might be a direct or indirect substrate of PGP9.5, and it is consistent with the previous report that p53 protein level was associated with PGP9.5 protein level in a stress-induced states of p53 wild type myeloma cells KMS27. PI3 kinase/Akt could be regulated by PTEN-dependent or PTEN-independent inhibition by p53,, which may in turn be regulated by PGP9.5. That is why PGP9.5 induced growth suppression of p53 wild type cells (011 and 022), and the PI3 kinase pathway is constantly activated irrespective of PTEN or other mechanism in p53 mutant cells (013 and 019).
